# Etirinotecan pegol
KEGG drug group DG01267

[Class]
- Antineoplastic
- DG01529  Topoisomerase inhibitor
- DG01526  Topoisomerase I inhibitor

[Members]
- D10367  Etirinotecan pegol (USAN/INN)
- D10422  Etirinotecan pegol tetrahydrochloride (USAN)
- D10427  Etirinotecan pegol tetratriflutate (USAN)

[Comment]
- ATC code: L01CE03
